Chloroalkane and chloroalkene degradation (KEGG pathway; reactions matched in BKMS-react)

- dichloromethane dehalogenase (EC 4.5.1.3): dichloromethane + H2O = formaldehyde + 2 chloride
   note: natural substrates
   ids: KEGG R00603; MetaCyc DICHLOROMETHANE-DEHALOGENASE-RXN; BRENDA BR48363
- haloalkane dehalogenase (EC 3.8.1.5): 1,2-dichloroethane + H2O = 2-chloroethanol + chloride
   note: natural substrates
   ids: KEGG R05284; MetaCyc DHLAXANAU-RXN; BRENDA BS165579
- aldehyde dehydrogenase (NAD+) (EC 1.2.1.3) [Homo sapiens ALDH1A1, ALDH1B1, ALDH3A2, ALDH3B2, ALDH7A1, ALDH9A1, ALDH2; Mus musculus Aldh1a1, Aldh1a7, Aldh1b1, Aldh3a2, Aldh3b2, Aldh3b3, Aldh7a1, Aldh9a1, Aldh2; Saccharomyces cerevisiae S288C ALD2, ALD3, HFD1; Arabidopsis thaliana ALDH22A1, ALDH2B4, ALDH2B7, ALDH2C4, ALDH3F1, ALDH3H1, ALDH3I1, ALDH7B4; Bacillus subtilis subsp. subtilis str. 168 ywdH, aldX, dhaS, aldY]; aldehyde dehydrogenase (NADP+) (EC 1.2.1.4) [Saccharomyces cerevisiae S288C ALD5, ALD6; Escherichia coli K-12 aldB]; aldehyde dehydrogenase [NAD(P)+] (EC 1.2.1.5) [Homo sapiens ALDH3A1, ALDH3B1; Mus musculus Aldh3a1, Aldh3b1; Saccharomyces cerevisiae S288C ALD4]; fluoroacetaldehyde dehydrogenase (EC 1.2.1.69): monochloroacetaldehyde + NAD+ + H2O = monochloroacetate + NADH
   note: natural substrates
   ids: KEGG R05286; MetaCyc ALDXANAU-RXN; SABIO-RK 4895; BRENDA BS231504
- methane monooxygenase (soluble) (EC 1.14.13.25); alkene monooxygenase (EC 1.14.13.69): ethene + NADH + O2 = epoxyethane + NAD+ + H2O
   note: natural substrates
   ids: KEGG R05444; MetaCyc RXN-17580; BRENDA BS288419_WOP,BS461593
-  (EC 1.14.13); methane monooxygenase (soluble) (EC 1.14.13.25); alkene monooxygenase (EC 1.14.13.69): trichloroethylene + NADH + H+ + O2 = 2,2,3-trichlorooxirane + NAD+ + H2O
   note: toluene 2-monooxygenase (ec 1.14.13.-)   Soluble methane monooxygenase (ec 1.14.13.25)   NADPH (ec 1.14.13.25, see R07098); natural substrates
   ids: KEGG R09141; BRENDA BS186730
- nitrogenase (EC 1.18.6.1): 2 reduced ferredoxin + 2 H+ + acetylene + 2 ATP + 2 H2O = 2 oxidized ferredoxin + ethylene + 2 ADP + 2 phosphate
   note: nitrogenase; natural substrates, protein
   ids: KEGG R05496; BRENDA BS289226
- soluble epoxide hydrolase (EC 3.3.2.10) [Homo sapiens EPHX3, EPHX2; Mus musculus Ephx3, Ephx2; Saccharomyces cerevisiae S288C LAP2; Arabidopsis thaliana LKHA4]; microsomal epoxide hydrolase (EC 3.3.2.9) [Homo sapiens EPHX1; Mus musculus Ephx1]: ethylene oxide + H2O = ethane-1,2-diol
   note: natural substrates
   ids: KEGG R05842; BRENDA BS405100
-  (EC 1.1.1): Ethylene oxide + CoA + NAD+ <=> Acetyl-CoA + NADH + H+
   note: epoxide dehydrogenase; natural substrates
   ids: KEGG R05351
- methanol dehydrogenase (cytochrome c) (EC 1.1.2.7): 2-Chloroethanol + 2 Ferricytochrome cL <=> Chloroacetaldehyde + 2 Ferrocytochrome cL + 2 H+
   note: natural substrates, generic, protein
   ids: KEGG R09128; MetaCyc MOXXANAU-RXN
- alcohol dehydrogenase (cytochrome c) (EC 1.1.2.8): 2-Chloroethanol + 2 Ferricytochrome c <=> Chloroacetaldehyde + 2 Ferrocytochrome c + 2 H+
   note: natural substrates, protein
   ids: KEGG R05285
- haloalkane dehalogenase (EC 3.8.1.5): trans-1,3-Dichloropropene + H2O <=> trans-3-Chloro-2-propene-1-ol + Hydrochloric acid
   note: natural substrates
   ids: KEGG R05367
- haloalkane dehalogenase (EC 3.8.1.5): cis-1,3-Dichloropropene + H2O <=> cis-3-Chloro-2-propene-1-ol + Hydrochloric acid
   note: natural substrates
   ids: KEGG R05368
- tetrachloroethene reductive dehalogenase (EC 1.21.99.5): Tetrachloroethene + 2 H+ <=> Trichloroethene + Hydrochloric acid
   note: tetrachloroethene reductive dehalogenase; natural substrates
   ids: KEGG R05499
- methane monooxygenase (soluble) (EC 1.14.13.25): 1,1,1-Trichloroethane + NADH + H+ + Oxygen <=> Trichloroethanol + NAD+ + H2O
   note: soluble methane monooxygenase; natural substrates
   ids: KEGG R09148
-  (EC 1.97.1): 1,1,1-Trichloroethane <=> 1,1-Dichloroethane + Hydrochloric acid
   note: 1,1,1-trichloroethane reductive dehalogenase; natural substrates
   ids: KEGG R09154
- toluene dioxygenase (EC 1.14.12.11): Trichloroethene + Oxygen + H2O + NADH + H+ <=> Glyoxylate + 3 Hydrochloric acid + NAD+
   note: dioxygenase (distinct from R09141+R09144)   requiring ferredoxin and ferredoxin reductase (ec 1.18.1.3); natural substrates
   ids: KEGG R09151
- toluene dioxygenase (EC 1.14.12.11): Trichloroethene + Oxygen + 2 H2O + NADH + H+ <=> 2 Formate + 3 Hydrochloric acid + NAD+
   note: dioxygenase (distinct from R09141+R09145)   requiring ferredoxin and ferredoxin reductase (ec 1.18.1.3); natural substrates
   ids: KEGG R09152
- ammonia monooxygenase (EC 1.14.99.39);  (EC 1.13.12): Chloroethane + Oxygen + Reduced acceptor <=> Acetaldehyde + Hydrochloric acid + Acceptor + H2O
   note: ammonia monooxygenase; natural substrates, generic
   ids: KEGG R09156
- aminobutyraldehyde dehydrogenase (EC 1.2.1.19) [Homo sapiens ALDH1A1, ALDH9A1, ALDH2; Mus musculus Aldh1a1, Aldh9a1, Aldh2; Escherichia coli K-12 patD, puuC; Arabidopsis thaliana ALDH10A8, ALDH10A9]; glycolaldehyde dehydrogenase (EC 1.2.1.21) [Escherichia coli K-12 aldA]; lactaldehyde dehydrogenase (EC 1.2.1.22) [Escherichia coli K-12 aldA]; succinate-semialdehyde dehydrogenase (NAD+) (EC 1.2.1.24) [Homo sapiens ALDH2, ALDH5A1; Mus musculus Aldh2, Aldh5a1; Escherichia coli K-12 puuC; Arabidopsis thaliana ALDH5F1]; aldehyde dehydrogenase (NAD+) (EC 1.2.1.3) [Homo sapiens ALDH1A1, ALDH1B1, ALDH3A2, ALDH3B2, ALDH7A1, ALDH9A1, ALDH2; Mus musculus Aldh1a1, Aldh1a7, Aldh1b1, Aldh3a2, Aldh3b2, Aldh3b3, Aldh7a1, Aldh9a1, Aldh2; Saccharomyces cerevisiae S288C ALD2, ALD3, HFD1; Arabidopsis thaliana ALDH22A1, ALDH2B4, ALDH2B7, ALDH2C4, ALDH3F1, ALDH3H1, ALDH3I1, ALDH7B4; Bacillus subtilis subsp. subtilis str. 168 ywdH, aldX, dhaS, aldY]; aminomuconate-semialdehyde dehydrogenase (EC 1.2.1.32) [Homo sapiens ALDH8A1; Mus musculus Aldh8a1]; aldehyde dehydrogenase (NADP+) (EC 1.2.1.4) [Saccharomyces cerevisiae S288C ALD5, ALD6; Escherichia coli K-12 aldB]; formaldehyde dehydrogenase (EC 1.2.1.46) [Homo sapiens ALDH9A1, ALDH2; Mus musculus Aldh9a1, Aldh2; Bacillus subtilis subsp. subtilis str. 168 yycR]; aldehyde dehydrogenase [NAD(P)+] (EC 1.2.1.5) [Homo sapiens ALDH3A1, ALDH3B1; Mus musculus Aldh3a1, Aldh3b1; Saccharomyces cerevisiae S288C ALD4]; salicylaldehyde dehydrogenase (EC 1.2.1.65); L-glutamate gamma-semialdehyde dehydrogenase (EC 1.2.1.88) [Homo sapiens ALDH4A1; Mus musculus Aldh4a1; Saccharomyces cerevisiae S288C PUT2; Escherichia coli K-12 putA; Arabidopsis thaliana ALDH12A1; Bacillus subtilis subsp. subtilis str. 168 putC, rocA]: formaldehyde + NAD+ + H2O = formate + NADH + H+
   note: natural substrates
   ids: KEGG R00604; MetaCyc FORMALDEHYDE-DEHYDROGENASE-RXN; SABIO-RK 996; BRENDA BR29406
- formaldehyde dismutase (EC 1.2.98.1): 2 formaldehyde + H2O = formate + methanol
   note: natural substrates
   ids: KEGG R00614; MetaCyc RXN-11453; BRENDA BR36794
- 2-haloacid dehalogenase (configuration-inverting) (EC 3.8.1.10); (S)-2-haloacid dehalogenase (EC 3.8.1.2); haloacetate dehalogenase (EC 3.8.1.3); haloalkane dehalogenase (EC 3.8.1.5); (R)-2-haloacid dehalogenase (EC 3.8.1.9): monochloroacetate + H2O = glycolate + HCl
   note: natural substrates
   ids: KEGG R05287; MetaCyc DHLBXANAU-RXN; BRENDA BS141612
- alcohol dehydrogenase (EC 1.1.1.1) [Homo sapiens ADH1A, ADH1B, ADH1C, ADH6, ADH7, ADH5; Mus musculus Adh1, Adh7, Adh5; Saccharomyces cerevisiae S288C ADH1, ADH2, ADH3, ADH4, ADH5, SFA1; Escherichia coli K-12 yiaY, adhE, adhP, eutG, frmA; Arabidopsis thaliana ADH1, At1g22430, At1g22440, At1g32780, At1g64710, At4g22110, At5g24760, At5g42250, ADH2]: trans-3-Chloro-2-propene-1-ol + NAD+ <=> trans-3-Chloroallyl aldehyde + NADH + H+
   note: natural substrates
   ids: KEGG R05233
- alcohol dehydrogenase (EC 1.1.1.1) [Homo sapiens ADH1A, ADH1B, ADH1C, ADH6, ADH7, ADH5; Mus musculus Adh1, Adh7, Adh5; Saccharomyces cerevisiae S288C ADH1, ADH2, ADH3, ADH4, ADH5, SFA1; Escherichia coli K-12 yiaY, adhE, adhP, eutG, frmA; Arabidopsis thaliana ADH1, At1g22430, At1g22440, At1g32780, At1g64710, At4g22110, At5g24760, At5g42250, ADH2]: cis-3-Chloro-2-propene-1-ol + NAD+ <=> cis-3-Chloroallyl aldehyde + NADH + H+
   note: natural substrates
   ids: KEGG R05234
- tetrachloroethene reductive dehalogenase (EC 1.21.99.5): Trichloroethene + 2 H+ <=> trans-1,2-Dichloroethene + Hydrochloric acid
   note: trichloroethene reductive dehalogenase; natural substrates
   ids: KEGG R05500
- tetrachloroethene reductive dehalogenase (EC 1.21.99.5): Trichloroethene + 2 H+ <=> cis-1,2-Dichloroethene + Hydrochloric acid
   note: trichloroethene reductive dehalogenase; natural substrates
   ids: KEGG R05501
-  (EC 1.14): Trichloroethene <=> Chloral
   note: soluble methane monooxygenase; natural substrates
   ids: KEGG R09146
-  (EC 1.14): Trichloroethene <=> TCE epoxide
   note: soluble methane monooxygenase; natural substrates
   ids: KEGG R09147
-  (EC 1.1): Trichloroethanol <=> Chloral
   note: dehydrogenase   The conversion from chloral to chloral hydrate occurs spontaneously. (see R07101); natural substrates
   ids: KEGG R09149
-  (EC 1.97.1): 1,1-Dichloroethane <=> Chloroethane + Hydrochloric acid
   note: 1,1-dichloroethane reductive dehalogenase; natural substrates
   ids: KEGG R09155
- acetylene hydratase (EC 4.2.1.112): acetaldehyde = acetylene + H2O
   note: natural substrates
   ids: KEGG R05380; MetaCyc R141-RXN; BRENDA BR48808
- aldehyde dehydrogenase (NAD+) (EC 1.2.1.3) [Homo sapiens ALDH1A1, ALDH1B1, ALDH3A2, ALDH3B2, ALDH7A1, ALDH9A1, ALDH2; Mus musculus Aldh1a1, Aldh1a7, Aldh1b1, Aldh3a2, Aldh3b2, Aldh3b3, Aldh7a1, Aldh9a1, Aldh2; Saccharomyces cerevisiae S288C ALD2, ALD3, HFD1; Arabidopsis thaliana ALDH22A1, ALDH2B4, ALDH2B7, ALDH2C4, ALDH3F1, ALDH3H1, ALDH3I1, ALDH7B4; Bacillus subtilis subsp. subtilis str. 168 ywdH, aldX, dhaS, aldY]: trans-3-Chloroallyl aldehyde + H2O <=> trans-3-Chloroacrylic acid + 2 H+
   note: aldehyde dehydrogenase; natural substrates
   ids: KEGG R05237
- aldehyde dehydrogenase (NAD+) (EC 1.2.1.3) [Homo sapiens ALDH1A1, ALDH1B1, ALDH3A2, ALDH3B2, ALDH7A1, ALDH9A1, ALDH2; Mus musculus Aldh1a1, Aldh1a7, Aldh1b1, Aldh3a2, Aldh3b2, Aldh3b3, Aldh7a1, Aldh9a1, Aldh2; Saccharomyces cerevisiae S288C ALD2, ALD3, HFD1; Arabidopsis thaliana ALDH22A1, ALDH2B4, ALDH2B7, ALDH2C4, ALDH3F1, ALDH3H1, ALDH3I1, ALDH7B4; Bacillus subtilis subsp. subtilis str. 168 ywdH, aldX, dhaS, aldY]: cis-3-Chloroallyl aldehyde + H2O <=> cis-3-Chloroacrylic acid + 2 H+
   note: aldehyde dehydrogenase; natural substrates
   ids: KEGG R05238
-  (EC 1.97.1): trans-1,2-Dichloroethene + 2 H+ <=> Vinyl chloride + Hydrochloric acid
   note: dichloroethene reductive dehalogenase; natural substrates
   ids: KEGG R05502
-  (EC 1.97.1): cis-1,2-Dichloroethene + 2 H+ <=> Vinyl chloride + Hydrochloric acid
   note: dichloroethene reductive dehalogenase; natural substrates
   ids: KEGG R05503
-  (EC 1.1): Chloral <=> Trichloroacetate
   note: dehydrogenase; natural substrates
   ids: KEGG R09150
-  (EC SPONTANEOUS): TCE epoxide <=> CO
   note: spontaneous; natural substrates
   ids: KEGG R09142
-  (EC SPONTANEOUS): TCE epoxide <=> Dichloroacetate
   note: spontaneous   multi-step reaction (see R07102+R07103); natural substrates, multi-step reaction
   ids: KEGG R09143
-  (EC SPONTANEOUS): TCE epoxide <=> Glyoxylate
   note: spontaneous; natural substrates
   ids: KEGG R09144
-  (EC SPONTANEOUS): TCE epoxide <=> Formate
   note: spontaneous; natural substrates
   ids: KEGG R09145
-  (EC 3.8.1); phenylpyruvate tautomerase (EC 5.3.2.1) [Homo sapiens MIF; Mus musculus Mif]; no enzyme assigned: trans-3-Chloroacrylic acid + H2O <=> Hydrochloric acid + 3-Oxopropanoate
   note: natural substrates
   ids: KEGG R05371; SABIO-RK 4977; BRENDA BS417711
-  (EC 3.8.1); phenylpyruvate tautomerase (EC 5.3.2.1) [Homo sapiens MIF; Mus musculus Mif]; no enzyme assigned: cis-3-Chloroacrylic acid + H2O <=> Hydrochloric acid + 3-Oxopropanoate
   note: natural substrates
   ids: KEGG R05372; SABIO-RK 4978; BRENDA BS416784
-  (EC 1.97.1): Vinyl chloride + 2 H+ <=> Ethylene + Hydrochloric acid
   note: vinyl chloride reductive dehalogenase; natural substrates
   ids: KEGG R05498
-  (EC 3.8.1): Trichloroacetate + 2 H2O <=> Oxalate + 3 Hydrochloric acid
   note: DL-2-haloacid dehalogenase; natural substrates
   ids: KEGG R09157
- no enzyme assigned: Trichloroacetate <=> CO2
   note: unclear reaction; natural substrates
   ids: KEGG R09158
- no enzyme assigned;  (EC 4.1.1); (methylthio)acryloyl-CoA hydratase (EC 4.2.1.155): 3-oxopropanoate = acetaldehyde + CO2
   note: malonate semialdehyde decarboxylase   (methylthio)acryloyl-CoA hydratase, the last step of four-step reaction (see R10936, R10945+R10946+R10947+R06973); natural substrates
   ids: KEGG R06973; MetaCyc RXN-16013; BRENDA BR51315
Gene names in square brackets are Swiss-Prot proteins with that EC number.